A biochemical reaction

[Equation]
Tropine + NADP+ <=> Tropinone + NADPH + H+

[Compounds]
* NADPH (C00005, C21H30N7O17P3)
* NADP+ (C00006, C21H29N7O17P3)
* H+ (C00080, H)
* Tropine (C00729, C8H15NO)
* Tropinone (C00783, C8H13NO)

[Substrate-product pairs]
* NADPH / NADP+ (RC00001)
* Tropine / Tropinone (RC00144)

[Pathways]
* Tropane, piperidine and pyridine alkaloid biosynthesis (map00960)
* Metabolic pathways (map01100)
* Biosynthesis of secondary metabolites (map01110)

The reaction described above: pseudotropine:NADP+ 3-oxidoreductase
KEGG reaction R02832

[Enzymes]
* tropinone reductase I (EC 1.1.1.206)

[Orthologs]
* tropinone reductase I (TR1, K08081): Arabidopsis AT1G07440, AT1G07450, AT2G29150, AT2G29260, AT2G29290, AT2G29300, AT2G29310, AT2G29320, TRI, AT2G29340, SAG13, AT2G29360, AT2G29370, AT2G30670, AT5G06060

[Cross-references]
* RHEA: 18360
